Peptidoglycan biosynthesis in Treponema pallidum (strain DSM 117211 / Nichols)

Class: Cell wall biogenesis

Member: D-alanine--D-alanine ligase, gene ddl (TP_0670), UniProt O83676, EC 6.3.2.4
  2 D-alanine + ATP = D-alanyl-D-alanine + ADP + phosphate + H(+) [RHEA:11224]
  Cofactors: Mg(2+), Mn(2+)
  Location: Cytoplasm
  Function: Cell wall formation.
  Evidence for the pathway: by sequence model
Member: Phospho-N-acetylmuramoyl-pentapeptide-transferase, gene mraY (TP_0345), UniProt O83365, EC 2.7.8.13
  UDP-N-acetyl-alpha-D-muramoyl-L-alanyl-gamma-D-glutamyl-meso-2,6-diaminopimeloyl-D-alanyl-D-alanine + di-trans,octa-cis-undecaprenyl phosphate = di-trans,octa-cis-undecaprenyl diphospho-N-acetyl-alpha-D-muramoyl-L-alanyl-D-glutamyl-meso-2,6-diaminopimeloyl-D-alanyl-D-alanine + UMP [RHEA:28386]
  Cofactors: Mg(2+)
  Location: Cell inner membrane; Multi-pass membrane protein
  Function: Catalyzes the initial step of the lipid cycle reactions in the biosynthesis of the cell wall peptidoglycan: transfers peptidoglycan precursor phospho-MurNAc-pentapeptide from UDP-MurNAc-pentapeptide onto the lipid carrier undecaprenyl phosphate, yielding undecaprenyl-pyrophosphoryl-MurNAc-pentapeptide, known as lipid I.
  Evidence for the pathway: by sequence model
Member: UDP-N-acetylglucosamine 1-carboxyvinyltransferase, gene murA (TP_0029), UniProt O54312, EC 2.5.1.7
  phosphoenolpyruvate + UDP-N-acetyl-alpha-D-glucosamine = UDP-N-acetyl-3-O-(1-carboxyvinyl)-alpha-D-glucosamine + phosphate [RHEA:18681]
  Location: Cytoplasm
  Evidence for the pathway: by sequence model
Member: UDP-N-acetylenolpyruvoylglucosamine reductase, gene murB (TP_0090), UniProt O83128, EC 1.3.1.98
  UDP-N-acetyl-alpha-D-muramate + NADP(+) = UDP-N-acetyl-3-O-(1-carboxyvinyl)-alpha-D-glucosamine + NADPH + H(+) [RHEA:12248]
  Cofactors: FAD
  Location: Cytoplasm
  Function: Cell wall formation.
Member: UDP-N-acetylmuramate--L-alanine ligase, gene murC (TP_0341), UniProt O83361, EC 6.3.2.8
  UDP-N-acetyl-alpha-D-muramate + L-alanine + ATP = UDP-N-acetyl-alpha-D-muramoyl-L-alanine + ADP + phosphate + H(+) [RHEA:23372]
  Location: Cytoplasm
  Evidence for the pathway: by sequence model
Member: UDP-N-acetylmuramoylalanine--D-glutamate ligase, gene murD (TP_0903), UniProt O83873, EC 6.3.2.9
  UDP-N-acetyl-alpha-D-muramoyl-L-alanine + D-glutamate + ATP = UDP-N-acetyl-alpha-D-muramoyl-L-alanyl-D-glutamate + ADP + phosphate + H(+) [RHEA:16429]
  Location: Cytoplasm
Member: UDP-N-acetylmuramyl-tripeptide synthetase, gene murE (TP_0933), UniProt O83903, EC 6.3.2.-
  Location: Cytoplasm
  Function: Catalyzes the addition of an amino acid to the nucleotide precursor UDP-N-acetylmuramoyl-L-alanyl-D-glutamate (UMAG) in the biosynthesis of bacterial cell-wall peptidoglycan.
  Evidence for the pathway: by sequence model
Member: UDP-N-acetylmuramoyl-tripeptide--D-alanyl-D-alanine ligase, gene murF (TP_0386), UniProt O83401, EC 6.3.2.10
  D-alanyl-D-alanine + UDP-N-acetyl-alpha-D-muramoyl-L-alanyl-gamma-D-glutamyl-meso-2,6-diaminopimelate + ATP = UDP-N-acetyl-alpha-D-muramoyl-L-alanyl-gamma-D-glutamyl-meso-2,6-diaminopimeloyl-D-alanyl-D-alanine + ADP + phosphate + H(+) [RHEA:28374]
  Location: Cytoplasm
  Function: Involved in cell wall formation. Catalyzes the final step in the synthesis of UDP-N-acetylmuramoyl-pentapeptide, the precursor of murein.
  Evidence for the pathway: by sequence model
Member: UDP-N-acetylglucosamine--N-acetylmuramyl-(pentapeptide) pyrophosphoryl-undecaprenol N-acetylglucosamine transferase, gene murG (TP_0523), UniProt O83535, EC 2.4.1.227
  di-trans,octa-cis-undecaprenyl diphospho-N-acetyl-alpha-D-muramoyl-L-alanyl-D-glutamyl-meso-2,6-diaminopimeloyl-D-alanyl-D-alanine + UDP-N-acetyl-alpha-D-glucosamine = di-trans,octa-cis-undecaprenyl diphospho-[N-acetyl-alpha-D-glucosaminyl-(1->4)]-N-acetyl-alpha-D-muramoyl-L-alanyl-D-glutamyl-meso-2,6-diaminopimeloyl-D-alanyl-D-alanine + UDP + H(+) [RHEA:31227]
  Location: Cell inner membrane; Peripheral membrane protein; Cytoplasmic side
  Evidence for the pathway: by sequence model
Member: Glutamate racemase, gene murI (TP_0406), UniProt O83421, EC 5.1.1.3
  L-glutamate = D-glutamate [RHEA:12813]
  Evidence for the pathway: by sequence model
Member: Probable lipid II flippase MurJ, gene murJ (TP_0516), UniProt O83529
  Location: Cell inner membrane; Multi-pass membrane protein
  Function: Involved in peptidoglycan biosynthesis. Transports lipid-linked peptidoglycan precursors from the inner to the outer leaflet of the cytoplasmic membrane.
  Evidence for the pathway: by sequence model
Member: Peptidoglycan glycosyltransferase RodA, gene rodA (TP_0501), UniProt O83514, EC 2.4.99.28
  [GlcNAc-(1->4)-Mur2Ac(oyl-L-Ala-gamma-D-Glu-L-Lys-D-Ala-D-Ala)](n)-di-trans,octa-cis-undecaprenyl diphosphate + beta-D-GlcNAc-(1->4)-Mur2Ac(oyl-L-Ala-gamma-D-Glu-L-Lys-D-Ala-D-Ala)-di-trans,octa-cis-undecaprenyl diphosphate = [GlcNAc-(1->4)-Mur2Ac(oyl-L-Ala-gamma-D-Glu-L-Lys-D-Ala-D-Ala)](n+1)-di-trans,octa-cis-undecaprenyl diphosphate + di-trans,octa-cis-undecaprenyl diphosphate + H(+) [RHEA:23708]
  Location: Cell inner membrane; Multi-pass membrane protein
  Function: Peptidoglycan polymerase that is essential for cell wall elongation.
  Evidence for the pathway: by sequence model
